MNXR180960: 3-methyl-2-oxobutanoate dehydrogenase, 3-Methyl-1-hydroxybutyl-ThPP transforming

Reaction: (R)-lipoamide + 3-Methyl-1-hydroxybutyl-ThPP = 3 H(+) + thiamine diphosphate + S(8)-(3-methylbutanoyl)dihydrolipoamide
Mass and charge balanced.

The same reaction in each source database:
- ModelSEED rxn35552 (3-methyl-2-oxobutanoate dehydrogenase, 3-Methyl-1-hydroxybutyl-ThPP transforming; R_MOD_LPAREN_3mhtpp_RPAREN_): Lipoamide + 3-Methyl-1-hydroxybutyl-TPP = TPP + S-(3-Methylbutanoyl)-dihydrolipoamide
- VMH LPAMMBT: lipoamide + 3-Methyl-1-hydroxybutyl-TPP => Thiamine diphosphate + S-(3-Methylbutanoyl)-dihydrolipoamide
